ADAM10
Organism: Homo sapiens
Protein name: Disintegrin and metalloproteinase domain-containing protein 10

Receptors in cell-cell communication lists:
1. EPHA3 (Ephrin type-A receptor 3): listed by Baccin 2019 (via LIANA), CellTalkDB, ConnectomeDB2025, EMBRACE (via LIANA), LIANA consensus, LRdb, NicheNet v2, OmniPath ligrecextra, Ramilowski 2015, connectomeDB2020, iTALK; plasma membrane ligand; literature supported; PMID 16239146, 19823572
2. AXL (Tyrosine-protein kinase receptor UFO): listed by CellTalkDB, EMBRACE (via LIANA), LIANA consensus, LRdb, NicheNet v2, OmniPath ligrecextra, Ramilowski 2015, iTALK; literature supported; PMID 7822279, 16227584
3. NOTCH1 (Neurogenic locus notch homolog protein 1): listed by CellTalkDB, Cellinker (via LIANA), LIANA consensus, LRdb, NicheNet v2; PMID 22399336
4. TSPAN10 (Tetraspanin-10): listed by CellTalkDB, Cellinker (via LIANA), LIANA consensus, NicheNet v2; PMID 28687716
5. TSPAN14 (Tetraspanin-14): listed by CellTalkDB, Cellinker (via LIANA), LIANA consensus, NicheNet v2; PMID 30013551
6. TSPAN15 (Tetraspanin-15): listed by CellTalkDB, Cellinker (via LIANA), LIANA consensus, NicheNet v2; PMID 23035126
7. TSPAN17 (Tetraspanin-17): listed by CellTalkDB, Cellinker (via LIANA), LIANA consensus, NicheNet v2; PMID 23035126
8. TSPAN5 (Tetraspanin-5): listed by CellTalkDB, Cellinker (via LIANA), LIANA consensus, NicheNet v2; PMID 28428248
9. CD44 (CD44 antigen): listed by CellTalkDB, LIANA consensus, NicheNet v2; PMID 18971959
10. NOTCH2 (Neurogenic locus notch homolog protein 2): listed by CellTalkDB, LIANA consensus, NicheNet v2; PMID 24842903
11. CADM1 (Cell adhesion molecule 1): listed by CellTalkDB, LIANA consensus; PMID 22172944
12. EFNA3 (Ephrin-A3): listed by Cellinker (via LIANA), LRdb; PMID 19823572
13. GPNMB (Transmembrane glycoprotein NMB): listed by CellTalkDB, LIANA consensus; PMID 26581806
14. IL6R (Interleukin-6 receptor subunit alpha): listed by CellTalkDB, LIANA consensus; PMID 21454673
15. MET (Hepatocyte growth factor receptor): listed by CellTalkDB, LIANA consensus; PMID 22689693
16. NRCAM (Neuronal cell adhesion molecule): listed by CellTalkDB, LIANA consensus; PMID 30833305
17. TREM2 (Triggering receptor expressed on myeloid cells 2): listed by CellTalkDB, LIANA consensus; PMID 28923481
18. TSPAN12 (Tetraspanin-12): listed by CellTalkDB, LIANA consensus; PMID 19587294
19. TSPAN33 (Tetraspanin-33): listed by Cellinker (via LIANA), NicheNet v2
20. APP (Amyloid-beta precursor protein): listed by NicheNet v2
21. CLDN11 (Claudin-11): listed by Cellinker (via LIANA)
22. DDR1 (Epithelial discoidin domain-containing receptor 1): listed by Cellinker (via LIANA)
23. EFNA5 (Ephrin-A5): listed by ConnectomeDB2025; inferred from the human pair; PMID 16239146
24. NOTCH3 (Neurogenic locus notch homolog protein 3): listed by NicheNet v2
25. NOTCH4 (Neurogenic locus notch homolog protein 4): listed by NicheNet v2